MNXR157638: Galactolipid galactosyltransferase(20:5(5Z,8Z,11Z,14Z,17Z)/16:0)

Reaction: Digalactosyl-diacylglycerol(20:5(5Z,8Z,11Z,14Z,17Z)/16:0) (MNXM1092844) + 1,2-Diacyl-sn-glycerol (1-(9Z)-octadecenoyl,2-(9Z)-hexadecenoyl, 18:1(9Z)/16:1(9Z)) (MNXM147343) = 1,2-Diacyl-3-O-galactosyl-sn-glycerol(20:5(5Z,8Z,11Z,14Z,17Z)/16:0) (MNXM1093377) + Monogalactosyldiacylglycerol (1-(9Z)-octadecenoyl,2-(9Z)-hexadecenoyl, 18:1(9Z)/16:1(9Z)) (MNXM147159)
Not balanced or not checked.
Compounds:
- Digalactosyl-diacylglycerol(20:5(5Z,8Z,11Z,14Z,17Z)/16:0) (MNXM1092844; biggM:dgdg205n3160)
- 1,2-Diacyl-sn-glycerol (1-(9Z)-octadecenoyl,2-(9Z)-hexadecenoyl, 18:1(9Z)/16:1(9Z)) (MNXM147343; biggM:12dgr1819Z1619Z)
- 1,2-Diacyl-3-O-galactosyl-sn-glycerol(20:5(5Z,8Z,11Z,14Z,17Z)/16:0) (MNXM1093377; biggM:mgdg205n3160)
- Monogalactosyldiacylglycerol (1-(9Z)-octadecenoyl,2-(9Z)-hexadecenoyl, 18:1(9Z)/16:1(9Z)) (MNXM147159; biggM:mgdg1819Z1619Z)

The same reaction in each source database:
- BiGG GGGT_EPA_PALM_6_h (Galactolipid galactosyltransferase(20:5(5Z,8Z,11Z,14Z,17Z)/16:0)): 1,2-Diacyl-sn-glycerol (1-(9Z)-octadecenoyl,2-(9Z)-hexadecenoyl, 18:1(9Z)/16:1(9Z)) + Digalactosyl-diacylglycerol(20:5(5Z,8Z,11Z,14Z,17Z)/16:0) = Monogalactosyldiacylglycerol (1-(9Z)-octadecenoyl,2-(9Z)-hexadecenoyl, 18:1(9Z)/16:1(9Z)) + 1,2-Diacyl-3-O-galactosyl-sn-glycerol(20:5(5Z,8Z,11Z,14Z,17Z)/16:0)
